Type: microRNA
Organism: Homo sapiens

Curated causal relations that act on it:
NFKB1 (Nuclear factor NF-kappa-B p105 subunit) increases the expression of [this microRNA] by post transcriptional regulation.
  Evidence (PMID 23647548; Homo sapiens, MDA-MB-231 cell): These data suggest that TRAIL induces miR-146a expression in an NF-κB-dependent manner in MDA-MB-231 breast cancer cells.

Regulated entity: hsa-miR-146a
Identifier: URS00005E1F00_9606